Organism: Rattus norvegicus
Source: CORUM 5.0

Subunits:
1. Dlg2
2. Kcna1

Complex: Dlg2-Kcna1 complex